RHEA:83399: 3-oxo-(5Z)-hexadecenoyl-CoA + CoA = (3Z)-tetradecenoyl-CoA + acetyl-CoA

Participants:
- 3-oxo-(5Z)-hexadecenoyl-CoA [3-oxo-(5Z)-hexadec-5-enoyl-CoA(4−)]: CHEBI:232912; formula C37H58N7O18P3S, charge -4; SMILES CCCCCCCCCC/C=C\CC(=O)CC(=O)SCCNC(=O)CCNC(=O)[C@H](O)C(C)(C)COP(=O)([O-])OP(=O)([O-])OC[C@H]1O[C@@H](n2cnc3c(N)ncnc32)[C@H](O)[C@@H]1OP(=O)([O-])[O-]
- CoA [coenzyme A(4−)]: CHEBI:57287; formula C21H32N7O16P3S, charge -4; SMILES CC(C)(COP(=O)([O-])OP(=O)([O-])OC[C@H]1O[C@@H](n2cnc3c(N)ncnc32)[C@H](O)[C@@H]1OP(=O)([O-])[O-])[C@@H](O)C(=O)NCCC(=O)NCCS
- (3Z)-tetradecenoyl-CoA [cis-tetradec-3-enoyl-CoA(4−)]: CHEBI:61968; formula C35H56N7O17P3S, charge -4; SMILES CCCCCCCCCC/C=C\CC(=O)SCCNC(=O)CCNC(=O)[C@H](O)C(C)(C)COP(=O)([O-])OP(=O)([O-])OC[C@H]1O[C@@H](n2cnc3c(N)ncnc32)[C@H](O)[C@@H]1OP(=O)([O-])[O-]
- acetyl-CoA [acetyl-CoA(4−)]: CHEBI:57288; formula C23H34N7O17P3S, charge -4; SMILES CC(=O)SCCNC(=O)CCNC(=O)[C@H](O)C(C)(C)COP(=O)([O-])OP(=O)([O-])OC[C@H]1O[C@@H](n2cnc3c(N)ncnc32)[C@H](O)[C@@H]1OP(=O)([O-])[O-]
Reaction SMILES (left to right): CCCCCCCCCC/C=C\CC(=O)CC(=O)SCCNC(=O)CCNC(=O)[C@H](O)C(C)(C)COP(=O)([O-])OP(=O)([O-])OC[C@H]1O[C@@H](N2C=NC3=C2N=CN=C3N)[C@H](O)[C@@H]1OP(=O)([O-])[O-].CC(C)(COP(=O)([O-])OP(=O)([O-])OC[C@H]1O[C@@H](N2C=NC3=C2N=CN=C3N)[C@H](O)[C@@H]1OP(=O)([O-])[O-])[C@@H](O)C(=O)NCCC(=O)NCCS>>CCCCCCCCCC/C=C\CC(=O)SCCNC(=O)CCNC(=O)[C@H](O)C(C)(C)COP(=O)([O-])OP(=O)([O-])OC[C@H]1O[C@@H](N2C=NC3=C(N)N=CN=C32)[C@H](O)[C@@H]1OP(=O)([O-])[O-].CC(=O)SCCNC(=O)CCNC(=O)[C@H](O)C(C)(C)COP(=O)([O-])OP(=O)([O-])OC[C@H]1O[C@@H](N2C=NC3=C2N=CN=C3N)[C@H](O)[C@@H]1OP(=O)([O-])[O-]
Status: preliminary, chemically balanced.
Gene Ontology function: GO:0003988 acetyl-CoA C-acyltransferase activity
Comment: Inferred from experimental evidence in parent RHEA:78899.
Specific form of: a long-chain fatty acyl-CoA + acetyl-CoA = a long-chain 3-oxo-fatty acyl-CoA + CoA (RHEA:78899)

Enzymes curated in Swiss-Prot (11 proteins, 6 organisms):
- Bos taurus (Bovine): HADHB, Trifunctional enzyme subunit beta, mitochondrial (O46629; physiological direction left-to-right; by similarity)
- Homo sapiens (Human): ACAA1, 3-ketoacyl-CoA thiolase, peroxisomal (P09110; physiological direction left-to-right; curator inference; PMID:2882519); HADHB, Trifunctional enzyme subunit beta, mitochondrial (P55084; physiological direction left-to-right; curator inference; PMID:1550553, PMID:38372965)
- Macaca fascicularis (Crab-eating macaque) (Cynomolgus monkey): HADHB, Trifunctional enzyme subunit beta, mitochondrial (Q8HXX4; physiological direction left-to-right; by similarity)
- Mus musculus (Mouse): Acaa1b, 3-ketoacyl-CoA thiolase B, peroxisomal (Q8VCH0; physiological direction left-to-right; by similarity); Acaa1a, 3-ketoacyl-CoA thiolase A, peroxisomal (Q921H8; physiological direction left-to-right; by similarity); Hadhb, Trifunctional enzyme subunit beta, mitochondrial (Q99JY0; physiological direction left-to-right; by similarity)
- Pan troglodytes (Chimpanzee): HADHB, Trifunctional enzyme subunit beta, mitochondrial (Q5R1W7; physiological direction left-to-right; by similarity)
- Rattus norvegicus (Rat): Acaa1b, 3-ketoacyl-CoA thiolase B, peroxisomal (P07871; physiological direction left-to-right; by similarity); Acaa1a, 3-ketoacyl-CoA thiolase A, peroxisomal (P21775; physiological direction left-to-right; by similarity); Hadhb, Trifunctional enzyme subunit beta, mitochondrial (Q60587; physiological direction left-to-right; by similarity)

Literature: PMID:26474213
